A KEGG ortholog group

Pathways:
- Viral genome structure (map03230)
- Viral replication (map03240)
- Human T-cell leukemia virus 1 infection (map05166)

Functional classification:
- KEGG Orthology (KO) > Brite Hierarchies > Viral protein families > Viral proteins
- Enzymes > 2. Transferases > 2.7  Transferring phosphorus-containing groups > 2.7.7  Nucleotidyltransferases > 2.7.7.7  DNA-directed DNA polymerase
- Enzymes > 2. Transferases > 2.7  Transferring phosphorus-containing groups > 2.7.7  Nucleotidyltransferases > 2.7.7.49  RNA-directed DNA polymerase
- Enzymes > 3. Hydrolases > 3.1  Acting on ester bonds > 3.1.26  Endoribonucleases producing 5'-phosphomonoesters > 3.1.26.4  ribonuclease H
- Viral proteins > ssRNA-RT viruses > Human T-cell leukemia virus

The ortholog described above: HTLV-1 reverse transcriptase / ribonuclease H
KEGG ortholog K25055
Symbol: RT
EC: 2.7.7.49, 2.7.7.7, 3.1.26.4

Cross-references:
- GO: 0003964 0003887 0004523

References:
- Mariani VL and Shuker SB. Identification of the RT-RH/IN cleavage site of HTLV-I. Biochem Biophys Res Commun 300:268-70 (2003) doi:10.1016/s0006-291x(02)02848-6
